FNBP1: innate immunity interactions
Curated in InnateDB. Organism: Homo sapiens.

FNBP1 interacts with ELAVL1 (physical association; FNBP1 rna). anti bait coimmunoprecipitation, epithelial cell, cervical cancer cell line, PMID 19322201
FNBP1 interacts with FASLG (physical association). affinity chromatography technology, PMID 12023017; coimmunoprecipitation, epithelial cell, embryonic kidney cell line, PMID 24291222; pull down, PMID 16318909; anti bait coimmunoprecipitation, PMID 16318909; anti tag coimmunoprecipitation, PMID 16318909